PigG-L-proline (cpd36266) in ModelSEED biochemistry

formula C19H34N4O9PR2S, charge 1; SMILES *[NH2+][C@@H](COP(=O)([O-])OCC(C)(C)[C@@H](O)C(=O)NCCC(=O)NCCSC(=O)[C@@H]1CCC[NH2+]1)C(*)=O

Synonyms: O-(S-L-prolylpantetheine-4'-phosphoryl)serine residue betaine; an L-prolyl-[PigG prolyl-carrier protein]

MetaCyc PigG-L-proline; ChEBI 138622

Formed in:
- ATP + L-Proline + ACP <=> PPi + AMP + PigG-L-proline (rxn47414)
Consumed in:
- 2 ETF-Oxidized + PigG-L-proline <=> H+ + 2 ETF-Reduced + PigG-pyrrole-2-carboxylate (rxn44699)